Text mining of the figure suggests these Homo sapiens genes: SUN1, SRC, APC, FOS, BAX, BAD

Caption: Many of these pathways such as the Wnt, hedgehog and MAPK signaling pathways are involved in bone formation. The MAPK pathway is activated by growth factors such as EGRF, FGF and PDGF. These growth factors may also be useful in bone tissue engineering (Source: []).
Paper: The potential impact of bone tissue engineering in the clinic. Ruchi Mishra, et al. Regen Med. 2016 Sep;11(6):571-587. PMC5007661, F3
Pathway figure: Potential impact of bone tissue engineering in the clinic
